PCDHA3: pathway-derived functional interactions
Reactome functional interaction network. Organism: Homo sapiens.

- PCDHA3 is acted on by [catalysis, same complex, shared input] CTNNB1.
- PCDHA3 is functionally linked, without direction, to [same complex, shared input] ACTA1, ACTA2, ACTB, ACTBL2, ACTC1, ACTG1, ACTG2, CTNNA2.
- PCDHA3 is functionally linked, without direction, to [same complex] CTNNA1, CTNNA3, CTNNAL1.
- PCDHA3 is functionally linked, without direction, to [shared input] CDH1, CDH10, CDH11, CDH12, CDH13, CDH15, CDH16, CDH17, CDH18, CDH19, CDH20, CDH22, CDH23, CDH24, CDH3, CDH4, CDH5, CDH6, CDH7, CDH8, CDH9, CDHR1, CDHR2, CELSR1, CELSR2, CELSR3, DCHS1, FAT1, FAT2, PCDH1, PCDH10, PCDH11X, PCDH11Y, PCDH12, PCDH15, PCDH20, PCDH7, PCDH8, PCDH9, PCDHA1, PCDHA10, PCDHA11, PCDHA12, PCDHA13, PCDHA2, PCDHA4, PCDHA5, PCDHA6, PCDHA7, PCDHA8, PCDHA9, PCDHAC1, PCDHAC2, PCDHB1, PCDHB10, PCDHB11, PCDHB12, PCDHB13, PCDHB14, PCDHB15, PCDHB16, PCDHB2, PCDHB3, PCDHB4, PCDHB5, PCDHB6, PCDHB7, PCDHB8, PCDHGA1, PCDHGA10, PCDHGA11, PCDHGA12, PCDHGA2, PCDHGA3, PCDHGA5, PCDHGA6, PCDHGA7, PCDHGA8, PCDHGB1, PCDHGB2, PCDHGB4, PCDHGB6, PCDHGB7, PCDHGC3, PCDHGC4, PCDHGC5.